EC 3.4.21.74: venombin A

Reaction catalysed:
- Selective cleavage of Arg-|-Xaa bond in fibrinogen, to form fibrin, and release fibrinopeptide A. The specificity of further degradation of fibrinogen varies with species origin of the enzyme
Comments:
- A somewhat thrombin-like enzyme from venoms of snakes of the viper/rattlesnake group.
- Species variants of the enzyme include ancrod from Agkistrodon rhodostoma (Malayan pit viper), batroxobin from Bothrops atrox (South American pit viper) and crotalase from Crotalus adamanteus (Eastern diamondback rattlesnake).
- Does not require activation by calcium.
- Belongs to peptidase family S1.
- Formerly EC 3.4.21.28, EC 3.4.21.29 and EC 3.4.21.30.
Class: Hydrolases (EC 3.-.-.-) > Acting on peptide bonds (peptidases) (EC 3.4.-.-) > Serine endopeptidases (EC 3.4.21.-)

Swiss-Prot proteins (10 in 9 organisms):
- Bothrops atrox (Barba amarilla) (Fer-de-lance): P04971
- Bothrops jararaca (Jararaca) (Bothrops jajaraca): P81661
- Bothrops leucurus (Whitetail lancehead): P0DJ86
- Calloselasma rhodostoma (Malayan pit viper) (Agkistrodon rhodostoma): P26324, P47797
- Cerastes cerastes (Horned desert viper): Q9PS28
- Crotalus adamanteus (Eastern diamondback rattlesnake): F8S114
- Lachesis muta muta (Bushmaster): P33589
- Lachesis muta rhombeata (Atlantic forest bushmaster) (Lachesis rhombeata): Q9PRP4
- Protobothrops flavoviridis (Habu) (Trimeresurus flavoviridis): TLF1 (P05620)
